Organism: Homo sapiens

Subunits
Protein crumbs homolog 1 (CRB1, UniProt P82279). Plays a role in photoreceptor morphogenesis in the retina. May maintain cell polarization and adhesion.
MAGUK p55 subfamily member 4 (MPP4, UniProt Q96JB8). May play a role in retinal photoreceptors development.
MAGUK p55 subfamily member 5 (MPP5, UniProt Q8N3R9). May play a role in tight junctions biogenesis and in the establishment of cell polarity in epithelial cells. May modulate SC6A1/GAT1-mediated GABA uptake by stabilizing the transporter. Required for localization of EZR to the apical membrane of parietal cells and may play a role in the dynamic remodeling of the apical cytoskeleton (By similarity).

Enzyme or complex: MPP4-MPP5-CRB1 complex